MNXR201364: reaction in the MetaNetX namespace

Reaction: diphosphate + 2-aminobenzoyl-AMP = anthranilate + H(+) + ATP
Mass and charge balanced.
Compounds:
- diphosphate (MNXM11; chebi:33019), HO7P2, charge -3, SMILES [H]OP(=O)([O-])OP(=O)([O-])[O-]
- 2-aminobenzoyl-AMP (MNXM1375937; chebi:188464), C17H18N6O8P, charge -1, SMILES NC1=NC=NC2=C1N=CN2[C@@H]1O[C@H](COP(=O)([O-])OC(=O)C2=C(N)C=CC=C2)[C@@H](O)[C@H]1O
- anthranilate (MNXM188; chebi:16567), C7H6NO2, charge -1, SMILES NC1=C(C(=O)[O-])C=CC=C1
- H(+) (MNXM1; mnx:PROTON), H, charge 1, SMILES [H+]
- ATP (MNXM3; chebi:30616), C10H12N5O13P3, charge -4, SMILES NC1=NC=NC2=C1N=CN2[C@@H]1O[C@H](COP(=O)([O-])OP(=O)([O-])OP(=O)([O-])[O-])[C@@H](O)[C@H]1O

The same reaction in each source database:
- MetaCyc RXN-23389: ATP + anthranilate + H+ => anthraniloyl-adenylate + diphosphate
- Rhea 70007: anthranilate + ATP + H(+) = 2-aminobenzoyl-AMP + diphosphate
